TCA cycle
Homo sapiens, MitoCarta3.0 (Rath et al. 2021, PMID:33174596)

Parent terms: is a Carbohydrate metabolism

Members (20):
- SUCLG1 (succinate-CoA ligase GDP/ADP-forming subunit alpha): (matrix)
- SDHD (succinate dehydrogenase complex subunit D): (inner membrane)
- SDHC (succinate dehydrogenase complex subunit C): (inner membrane)
- CS (citrate synthase): (matrix)
- DLST (dihydrolipoamide S-succinyltransferase): (matrix)
- KGD4 (alpha-ketoglutarate dehydrogenase subunit 4): (matrix)
- IDH3G (isocitrate dehydrogenase (NAD(+)) 3 non-catalytic subunit gamma): (matrix)
- ACO2 (aconitase 2): (matrix)
- FH (fumarate hydratase): (matrix)
- SDHA (succinate dehydrogenase complex flavoprotein subunit A): (inner membrane)
- SUCLA2 (succinate-CoA ligase ADP-forming subunit beta): (matrix)
- SDHB (succinate dehydrogenase complex iron sulfur subunit B): (inner membrane)
- MDH2 (malate dehydrogenase 2): (matrix)
- IDH3A (isocitrate dehydrogenase (NAD(+)) 3 catalytic subunit alpha): (matrix)
- OGDHL (oxoglutarate dehydrogenase L): (matrix)
- IDH3B (isocitrate dehydrogenase (NAD(+)) 3 non-catalytic subunit beta): (matrix)
- IDH2 (isocitrate dehydrogenase (NADP(+)) 2): (matrix)
- SUCLG2 (succinate-CoA ligase GDP-forming subunit beta): (matrix)
- DLD (dihydrolipoamide dehydrogenase): (matrix)
- OGDH (oxoglutarate dehydrogenase): (matrix)
